OR9G9 (olfactory receptor, family 9, subfamily G, member 9)
Signalling relations curated in SPIKE. Organism: Homo sapiens.

- Member of: Olfactory receptors-F9 (family)